Equation: 1D-myo-inositol 1,2,6-trisphosphate + H2O = 1D-myo-inositol 1,2-bisphosphate + phosphate
Left side:
- 1D-myo-inositol 1,2,6-trisphosphate [1D-myo-inositol 1,2,6-trisphosphate(6−)]: CHEBI:195537; formula C6H9O15P3, charge -6; SMILES O=P([O-])([O-])O[C@@H]1[C@H](OP(=O)([O-])[O-])[C@H](O)[C@@H](O)[C@H](O)[C@H]1OP(=O)([O-])[O-]
- H2O [water]: CHEBI:15377; formula H2O, charge 0; SMILES O
Right side:
- 1D-myo-inositol 1,2-bisphosphate [1D-myo-inositol 1,2-bisphosphate(4−)]: CHEBI:195539; formula C6H10O12P2, charge -4; SMILES O=P([O-])([O-])O[C@@H]1[C@H](O)[C@@H](O)[C@H](O)[C@@H](O)[C@@H]1OP(=O)([O-])[O-]
- phosphate [hydrogenphosphate]: CHEBI:43474; formula HO4P, charge -2; SMILES O=P([O-])([O-])O
Reaction SMILES (left to right): O=P([O-])([O-])O[C@@H]1[C@H](OP(=O)([O-])[O-])[C@H](O)[C@@H](O)[C@H](O)[C@H]1OP(=O)([O-])[O-].[H]O[H]>>O=P([O-])([O-])O[C@@H]1[C@H](O)[C@@H](O)[C@H](O)[C@@H](O)[C@@H]1OP(=O)([O-])[O-].O=P([O-])([O-])O
Status: approved, chemically balanced.

Enzymes curated in Swiss-Prot (19 proteins, 18 organisms):
- Aspergillus fumigatus (strain ATCC MYA-4609 / CBS 101355 / FGSC A1100 / Af293) (Neosartorya fumigata): phyA (O00092; physiological direction left-to-right; experimental; PMID:9925555)
- Aspergillus nidulans (strain FGSC A4 / ATCC 38163 / CBS 112.46 / NRRL 194 / M139) (Emericella nidulans): phyA (O00093; physiological direction left-to-right; experimental; PMID:9925555)
- Aspergillus niger: phyA (P34752; physiological direction left-to-right; experimental; PMID:9925555)
- Aspergillus terreus: phyA (O00085; physiological direction left-to-right; experimental; PMID:9925555); phyA (O00100; physiological direction left-to-right; experimental; PMID:9925555)
- Aspergillus terreus (strain NIH 2624 / FGSC A1156): phyA (Q0CLV1; physiological direction left-to-right; experimental; PMID:9925555)
- Homo sapiens (Human): MINPP1 (Q9UNW1; physiological direction left-to-right; experimental; PMID:36589890)
- Thermothelomyces thermophilus (Myceliophthora thermophila): PHYA (O00107; physiological direction left-to-right; experimental; PMID:9925555)
- Aspergillus awamori (Black koji mold): phyA (P34753; physiological direction left-to-right; by similarity)
- Aspergillus oryzae (strain ATCC 42149 / RIB 40) (Yellow koji mold): phyA (Q9C1T1; physiological direction left-to-right; by similarity)
- Candida albicans (strain SC5314 / ATCC MYA-2876) (Yeast): PHO112 (A0A1D8PS71; physiological direction left-to-right; by similarity)
- Dictyostelium discoideum (Social amoeba): mipp1 (Q54ND5; physiological direction left-to-right; by similarity)
- Gallus gallus (Chicken): MINPP1 (F1NPQ2; physiological direction left-to-right; by similarity)
- Mus musculus (Mouse): Minpp1 (Q9Z2L6; physiological direction left-to-right; by similarity)
- Neurospora crassa (strain ATCC 24698 / 74-OR23-1A / CBS 708.71 / DSM 1257 / FGSC 987): pht-1 (Q7S9V5; physiological direction left-to-right; by similarity)
- Penicillium oxalicum: phyA (Q6YNE9; physiological direction left-to-right; by similarity)
- Pongo abelii (Sumatran orangutan) (Pongo pygmaeus abelii): MINPP1 (Q5R890; physiological direction left-to-right; by similarity)
- Rattus norvegicus (Rat): Minpp1 (O35217; physiological direction left-to-right; by similarity)
- Trichophyton mentagrophytes (strain ATCC MYA-4681 / CBS 112371) (Arthroderma benhamiae): ARB_05933 (D4ANW6; physiological direction left-to-right; by similarity)

Literature: PMID:36589890, PMID:11368581

Enzyme classification: EC 3.1.3.62, multiple inositol-polyphosphate phosphatase
Cross-references: MetaCyc RXN-7245
Rhea entry RHEA:77131.
